Oxidative phosphorylation

Source: MetaCrop pathway diagram (crop plants)
Compartment: mitochondrion

Processes:
1. succinate + ubiquinone <=> fumarate + ubiquinol
   catalysed by: succinate dehydrogenase (EC 1.3.5.1)
2. ADP + P + 3 H+ <=> ATP
   catalysed by: EC 3.6.3.6 (now EC 7.1.2.1)
3. NADH + ubiquinone => NAD+ + 2 H+ + ubiquinol
   catalysed by: EC 1.6.5.3 (now EC 7.1.1.2)
4. 2 ubiquinol + O2 => 4 H+ + 2 ubiquinone
   catalysed by: EC 1.9.3.1 (now EC 7.1.1.9)
